Methyl ethyl ketone: biotransformation pathway (enviPath, EAWAG-BBD)

Methyl ethyl ketone, also known as 2-butanone, is a clear, colorless liquid with a fragrant, mint-like odor. It is used as a solvent and in making plastics, textiles, and paints. Biologically, it can serve as a source of carbon and energy for a number of different bacteria and fungi. This pathway is based on [http://www.ncbi.nlm.nih.gov/pubmed/4436255|Eubanks et al., 1974].

Transformation steps:
1. Methyl ethyl ketone (CCC(=O)C) => Ethyl acetate (CCOC(=O)C); rule bt0423-3876 SMIRKS [#6:4]([H])([H])([H])-[#6:2](=[O:5])-[#6:3]([H])([H])-[$([#6;H2]-[#6;H2]-[#6;H2]-[#6;H2]-[#6;H3]),$([#6;H2]-[#6;H2]-[#6;H2]-[#6;H3]),$([#6;H2]-[#6;H2]-[#6;H3]),$([#6;H2]-[#6;H3]),$([#6;H2]-[#6;H2]-[#6;H2]-[#6;H2]-[#6;H2]-[#6;H2]-[#6;H2]-[#6;H2]-[#6;H2]-[#6;H2]-[#6;H3]),$([#6;H2]-[#6;H2]-[#6;H2]-[#6;H2]-[#6;H2]-[#6;H2]-[#6;H2]-[#6;H2]-[#6;H3]),$([#6;H2]-[#6;H2]-[#6;H2]-[#6;H2]-[#6;H2]-[#6;H2]-[#6;H2]-[#6;H3]),$([#6;H2]-[#6;H2]-[#6;H2]-[#6;H2]-[#6;H2]-[#6;H2]-[#6;H3]),$([#6;H2]-[#6;H2]-[#6;H2]-[#6;H2]-[#6;H2]-[#6;H3]):6]>>[#6:4]([H])([H])([H])-[#6:2](=[O:5])-[#8]-[#6:3]([H])([H])-[$([#6;H2]-[#6;H2]-[#6;H2]-[#6;H2]-[#6;H3]),$([#6;H2]-[#6;H2]-[#6;H2]-[#6;H3]),$([#6;H2]-[#6;H2]-[#6;H3]),$([#6;H2]-[#6;H3]),$([#6;H2]-[#6;H2]-[#6;H2]-[#6;H2]-[#6;H2]-[#6;H2]-[#6;H2]-[#6;H2]-[#6;H2]-[#6;H2]-[#6;H3]),$([#6;H2]-[#6;H2]-[#6;H2]-[#6;H2]-[#6;H2]-[#6;H2]-[#6;H2]-[#6;H2]-[#6;H3]),$([#6;H2]-[#6;H2]-[#6;H2]-[#6;H2]-[#6;H2]-[#6;H2]-[#6;H2]-[#6;H3]),$([#6;H2]-[#6;H2]-[#6;H2]-[#6;H2]-[#6;H2]-[#6;H2]-[#6;H3]),$([#6;H2]-[#6;H2]-[#6;H2]-[#6;H2]-[#6;H2]-[#6;H3]):6]
2. Ethanol (CCO) => Acetaldehyde (CC=O); rule bt0001-3568 SMIRKS [H][#8:2][C:1]([H:5])([H])[#1,#6:6]>>[H:5][#6:1](-[#1,#6:6])=[O:2]
3. Ethyl acetate (CCOC(=O)C) => Acetate (CC(=O)[O-]); rule bt0024-2218 SMIRKS [#6:2]-[#8:1]-[#6:6](-[#1,#6:3])=[O:7]>>[H][#8]-[#6:2].[#8-:1]-[#6:6](-[#1,#6:3])=[O:7]